KRAS proteins and metabolic pathways affected by oncogenic KRAS mutation
Targeting KRAS: from metabolic regulation to cancer treatment. Yanyan Shi, et al. Mol Cancer. 2025;24(NA). PMC11724471, F1

KRAS proteins and metabolic pathways affected by oncogenic KRAS mutation. A Illustration for the KRAS splicing variants, KRAS4A and KRAS4B. B KRAS protein structure, including the P-loop, Switch I, Switch II, and HVR. C Mechanisms of KRAS activation. D Glucose, glutamine, and lipid metabolism pathways affected by oncogenic KRAS. Oncogenic KRAS enhances glycolysis by upregulating the expression of GLUTs, which increases glucose uptake. This glucose is subsequently phosphorylated to G6P by HK1/2. G6P then enters the PPP, producing NADPH and ribose-5-phosphate essential for nucleotide synthesis. In addition, G6P is directed into the HBP, generating UDP-GlcNAc, a critical substrate for protein glycosylation. During the last stage of glycolysis, LDH converts pyruvate to lactate. KRAS mutation enhances glutamine uptake and its conversion to glutamate by GLS, which feeds into the TCA cycle. This metabolic shift involves the downregulation of GDH and upregulation of GOT, facilitating aspartate export and its conversion to NADPH via malic enzyme 1, supporting nucleotide biosynthesis and redox balance. Lipid metabolism is reprogrammed in KRAS-mutant cancer cells, with increased activation of ACS, promoting lipid biosynthesis, uptake, storage, and degradation. KRAS mutations also promote autophagy by modulating the AMPK-mTOR signaling axis, which senses nutrient availability and regulates autophagic processes, further supporting the tumor’s metabolic demands. Glu, glucose; GLUT, glucose transporter; HK1/2, hexokinase 1 and 2; G6P, glucose-6-phosphate; PPP, pentose phosphate pathway; GPL1, Glucagon-like peptide 1; F6P, Fructose-6-Phosphate; HBP, hexosamine biosynthetic pathway; UDP-GlcNAc, uridine diphosphate N-acetylglucosamine; FBP, Fructose-1,6-bisphosphatase; Gln, Glutamine; SLC25, Solute Carrier Family 25; Glu, Glutamic Acid; GDH, Glutamate Dehydrogenase; GOT2, Glutamic-Oxaloacetic Transaminase 2; Asp, Aspartic Acid; OAA, Oxaloacetic Acid; α-KG, Alpha-Ketoglutarate; IDH2, Isocitrate Dehydrogenase 2; GSH, Glutathione; GLS1, Glutaminase 1; PDH, Pyruvate Dehydrogenase; SCD1, Stearoyl-CoA Desaturase 1; ACS, Acyl-CoA Synthetase; FASN, Fatty Acid Synthase; CPT1, Carnitine Palmitoyltransferase 1; ELOVL, Elongation of Long Chain Fatty Acids; FADS1/2, Fatty Acid Desaturase 1 and 2; MUFAs, Monounsaturated Fatty Acids; PUFAs, Polyunsaturated Fatty Acids; COX-2, Cyclooxygenase 2; PGE2, Prostaglandin E2; ACC, Acetyl-CoA Carboxylase; ACLY, ATP Citrate Lyase; PI3K, Phosphoinositide-3 Kinase; AKT, Protein Kinase B; mTOR, Mammalian Target of Rapamycin; RAF, Rapidly Accelerated Fibrosarcoma Kinase; MEK, Mitogen-Activated Protein Kinase Kinase; ERK, Extracellular Signal-Regulated Kinase

Text mining of the figure suggests these Homo sapiens genes: KRAS, CD36, HK1, HK2, ACLY, IDH2, FASN, FADS2, FADS1, GOT2, MTOR, GOT1
